Organism: Homo sapiens
Assembly: Heterodimer

Components:
HGS (Hepatocyte growth factor-regulated tyrosine kinase substrate, UniProt O14964), 1 copy
STAM2 (Signal transducing adapter molecule 2, UniProt O75886), 1 copy

Reactome: R-HSA-917726
Evidence: biological system reconstruction evidence based on paralogy evidence used in manual assertion (ECO:0005546)
References: PMID 19278655

Complex: ESCRT-0 complex, STAM2 variant
Complex Portal accession: CPX-7143

The ESCRT machinery, consisting of ESCRT-0 (this complex), -I, -II (CPX-2506), -III (CPX-329) and -IV (VPS4A/B complex, CPX-338) has been implicated in membrane scission steps, transforming a single, continuous bilayer into two distinct bilayers, either from within the neck of a vesicle budding away from the cytoplasm or from within a membrane tubule, while segregating cargo throughout the process. Membrane fission processes include: a) the sorting of multivesicular bodies (MVB) in the endocytic pathway; cargoes destined for inclusion into the MVB pathway are covalently modified with ubiquitin, recognized by ubiquitin-binding domains in the early ESCRTs (ESCRT-0, -I, and -II) and sequestered into endosomal microdomains that bud into the endosome as intralumenal vesicles aided by ESCRT-III, b) downregulation of cell-surface receptors, c) repair of plasma membrane wounds, d) abscission of the cellular bridge during cytokineses, d) nuclear envelope sealing by annular fusion and e) budding of virions (especially HIV-1) from the plasma membrane. The ESCRT machinery seems to play an indirect role in the proper functioning of cellular polarity and migration, the miRNA machinery and gene expression regulation. ESCRT-0 binds to and clusters ubiquitinated cargo for delivery into MVBs, and recruits clathrin, ubiquitin ligases, and deubiquitinating enzymes. ESCRT-0 recruits ESCRT-I which engages ESCRT-II to nucleate ESCRT-III polymerization. VPS4A/B complex, also known as ESCRT-IV, disassembles ESCRT-III to recycle its subunits. The ESCRT-III complex facilitates changes in membrane architecture by oligomerizing to form spiral, filament-like tubules, accumulation of which is associated with membrane constriction and fission. Disassembly of ESCRT-III by VPS4A/B may be a required step for fission.

Gene Ontology: ESCRT-0 complex (GO:0033565); protein transport to vacuole involved in ubiquitin-dependent protein catabolic process via the multivesicular body sorting pathway (GO:0043328); multivesicular body assembly (GO:0036258); membrane fission (GO:0090148)